Biosynthesis of bafilomycin B1 in Streptomyces lohii

Organism: Streptomyces lohii (NCBI taxon 390239)
Biosynthetic class: PKS, Type I
Locus: GU390405.1. Evidence linking the locus to the compound: Knock-out studies [doi:10.1002/cbic.201200743]; Enzymatic assays [doi:10.1002/cbic.201200743]
Annotation: completeness complete, quality questionable.

Compounds
bafilomycin B1: C44H65NO13, 815.4456 Da; SMILES COC1\C=C\C=C(C)\CC(C)C(O)C(C)\C=C(/C)\C=C(OC)\C(=O)OC1C(C)C(O)C(C)C1(O)CC(OC(=O)\C=C\C(=O)NC2=C(O)CCC2=O)C(C)C(O1)C(C)C; bioactivity: Cytotoxicity, Antifungal (tested, not observed); structure evidence: Mass spectrometry [doi:10.1021/ja017885e]; database ids npatlas:NPA02171, npatlas:NPA002171

Genes, in cluster order
ADC79613.1 (528 aa, - strand): BafX. predicted role: biosynthetic, additional; domain order AMP-binding
ADC79614.1 (514 aa, - strand): BafY. predicted role: biosynthetic, additional; domain order AMP-binding
ADC79615.1 (414 aa, + strand): BafZ. predicted role: biosynthetic, additional; domain order Aminotran_1_2
BafAI (ADC79616.1; 4884 aa, + strand): BafAI. predicted role: biosynthetic; domain order PKS_AT - ACP - PKS_KS(Modular-KS) - PKS_AT - PKS_KR - ACP - PKS_KS(Modular-KS) - PKS_AT - PKS_KR - ACP - PKS_KS(Modular-KS) - PKS_AT - PKS_PP - PKS_Docking_Cterm
BafAII (ADC79617.1; 5145 aa, + strand): BafAII. predicted role: biosynthetic; domain order PKS_Docking_Nterm - PKS_KS(Modular-KS) - PKS_AT - PKS_KR - PKS_PP - PKS_KS(Modular-KS) - PKS_AT - PKS_KR - PKS_PP - PKS_KS(Modular-KS) - PKS_AT - PKS_DH - PKS_KR - PKS_PP - PKS_Docking_Cterm
BafAIII (ADC79618.1; 3968 aa, + strand): BafAIII. predicted role: biosynthetic; domain order PKS_Docking_Nterm - PKS_KS(Modular-KS) - PKS_AT - PKS_DH - PKS_KR - PKS_PP - PKS_KS(Modular-KS) - PKS_AT - PKS_DH - PKS_ER - PKS_KR - ACP - PKS_Docking_Cterm
BafAIV (ADC79619.1; 3511 aa, + strand): BafAIV. predicted role: biosynthetic; domain order PKS_Docking_Nterm - PKS_KS(Modular-KS) - PKS_AT - PKS_KR - ACP - PKS_KS(Modular-KS) - PKS_AT - PKS_DH - PKS_KR - PKS_PP - PKS_Docking_Cterm
BafAV (ADC79620.1; 2103 aa, + strand): BafAV. predicted role: biosynthetic; domain order PKS_KS(Modular-KS) - PKS_AT - PKS_DH - PKS_KR - ACP - Thioesterase
ADC79621.1 (296 aa, + strand): BafB. predicted role: biosynthetic, additional
ADC79622.1 (93 aa, + strand): BafC. predicted role: biosynthetic, additional; domain order PP-binding
ADC79623.1 (363 aa, + strand): BafD. predicted role: biosynthetic, additional; domains Acyl-CoA_dh_N, Acyl-CoA_dh_M, Acyl-CoA_dh_1
ADC79624.1 (365 aa, + strand): BafE. predicted role: biosynthetic, additional; domain order FkbH
ADC79625.1 (220 aa, - strand): BafF. predicted role: biosynthetic, additional; domains Methyltransf_3, PCMT
ADC79626.1 (609 aa, - strand): BafG. predicted role: regulatory
ADC79627.1 (253 aa, + strand): BafH. predicted role: biosynthetic, additional; domain order Thioesterase
ADC79628.1 (117 aa, + strand): putative LuxR-like protein
ADC79629.1 (320 aa, + strand): putative malonyl transferase. predicted role: biosynthetic, additional; domain order PKS_AT
ADC79630.1 (332 aa, + strand): putative CoA ligase. predicted role: biosynthetic, additional; domain order AMP-binding

Assembly line
Module 0 on BafAI (PKS modular starter): acyltransferase - ACP
Module 1 on BafAI (PKS modular): ketosynthase - acyltransferase - ketoreductase - ACP
Module 2 on BafAI (PKS modular): ketosynthase - acyltransferase - ketoreductase - ACP
Module 3 on BafAI (PKS modular): ketosynthase - acyltransferase - ACP
Module 4 on BafAII (PKS modular): ketosynthase - acyltransferase - ketoreductase - ACP
Module 5 on BafAII (PKS modular): ketosynthase - acyltransferase - ketoreductase - ACP
Module 6 on BafAII (PKS modular): ketosynthase - acyltransferase - ketoreductase - dehydratase - ACP
Module 7 on BafAIII (PKS modular): ketosynthase - acyltransferase - ketoreductase - dehydratase - ACP
Module 8 on BafAIII (PKS modular): ketosynthase - acyltransferase - ketoreductase - dehydratase - enoylreductase - ACP
Module 9 on BafAIV (PKS modular): ketosynthase - acyltransferase - ketoreductase - ACP
Module 10 on BafAIV (PKS modular): ketosynthase - acyltransferase - ketoreductase - dehydratase - ACP
Module 11 on BafAV (PKS modular): ketosynthase - acyltransferase - ketoreductase - dehydratase - ACP

References: doi:10.1002/cbic.201200743, doi:10.1021/ja017885e, doi:10.1038/ja.2010.147, PMID 10941524